melA
Bacillus subtilis 168, DBTBS 4.1

Genes
Genes Synonyms Direction Genome position Function COG ID
melA
+ 3100881..3102179 COG1486G

Operon evidence: Genome analysis
Reference: Lapidus A, et al. (1997), Genbank AF008220

Promoters

No Data

Terminator

Terminator sequence Absolute position Position from stop codon Free energy [kcal/mol] Downstream of
AAAAACTAGGGGACCGCTCTCCCCTAGTTTTTTGGTTTTGTT
     >>>>>>>>      <<<<<<<<
3102183..3102204
4..25
-14.6
melA
